erythromycin 12 hydroxylase
KEGG ortholog K14370
Symbol: eryK, CYP113A
EC: 1.14.13.154

## Reactions catalysed
Erythromycin B + NADPH + H+ + Oxygen <=> Erythromycin + NADP+ + H2O (R05521)
Erythromycin D + NADPH + H+ + Oxygen <=> Erythromycin C + NADP+ + H2O (R05522)

## Pathways
Biosynthesis of 12-, 14- and 16-membered macrolides (map00522)
Type I polyketide structures (map01052)
Metabolic pathways (map01100)
Biosynthesis of secondary metabolites (map01110)

## Modules
Erythromycin biosynthesis, propanoyl-CoA + methylmalonyl-CoA => deoxyerythronolide B => erythromycin A/B (M00774)

## Functional classification
KEGG Orthology (KO) > Brite Hierarchies > Protein families: metabolism > Polyketide biosynthesis proteins
KEGG Orthology (KO) > Brite Hierarchies > Protein families: metabolism > Cytochrome P450
Enzymes > 1. Oxidoreductases > 1.14  Acting on paired donors, with incorporation or reduction of molecular oxygen > 1.14.13  With NADH or NADPH as one donor, and incorporation of one atom of oxygen into the other donor > 1.14.13.154  erythromycin 12-hydroxylase
Polyketide biosynthesis proteins > Polyketide tailoring proteins > Oxygenase
Cytochrome P450 > Cytochrome P450, bacteria type > CYP113 family

## Cross-references
COG: COG2124

## References
Stassi D et al. Identification of a Saccharopolyspora erythraea gene required for the final hydroxylation step in erythromycin biosynthesis. J Bacteriol 175:182-9 (1993) PMID:8416893
Savino C et al. Investigating the structural plasticity of a cytochrome P450: three-dimensional structures of P450 EryK and binding to its physiological substrate. J Biol Chem 284:29170-9 (2009) doi:10.1074/jbc.M109.003590
